Organism: Vibrio parahaemolyticus serotype O3:K6 (strain RIMD 2210633)

Sub-pathway: D-glyceraldehyde 3-phosphate and acetaldehyde from 2-deoxy-alpha-D-ribose 1-phosphate
Step 1 of 2: Phosphopentomutase, gene deoB (VP2434), UniProt Q87M24, EC 5.4.2.7
  2-deoxy-alpha-D-ribose 1-phosphate = 2-deoxy-D-ribose 5-phosphate [RHEA:27658]
  alpha-D-ribose 1-phosphate = D-ribose 5-phosphate [RHEA:18793]
  Cofactors: Mn(2+)
  Location: Cytoplasm
  Evidence for the pathway: by sequence model
Step 2 of 2: Deoxyribose-phosphate aldolase, gene deoC (VP2436), UniProt Q87M22, EC 4.1.2.4
  2-deoxy-D-ribose 5-phosphate = D-glyceraldehyde 3-phosphate + acetaldehyde [RHEA:12821]
  Location: Cytoplasm
  Evidence for the pathway: by sequence model

Pathway: 2-deoxy-D-ribose 1-phosphate degradation (carbohydrate degradation) in Vibrio parahaemolyticus serotype O3:K6 (strain RIMD 2210633).
